Riboflavin biosynthesis in Yersinia pestis

Class: Cofactor biosynthesis

Sub-pathway: 2-hydroxy-3-oxobutyl phosphate from D-ribulose 5-phosphate
Step 1 of 1: 3,4-dihydroxy-2-butanone 4-phosphate synthase, gene ribB (YPO0658), UniProt Q8ZI56, EC 4.1.99.12
  D-ribulose 5-phosphate = (2S)-2-hydroxy-3-oxobutyl phosphate + formate + H(+) [RHEA:18457]
  Cofactors: Mg(2+), Mn(2+)
  Evidence for the pathway: by sequence model

Sub-pathway: 5-amino-6-(D-ribitylamino)uracil from GTP
Step 1 of 4: GTP cyclohydrolase-2, gene ribA (YPO2222), UniProt Q8ZEF0, EC 3.5.4.25
  GTP + 4 H2O = 2,5-diamino-6-hydroxy-4-(5-phosphoribosylamino)-pyrimidine + formate + 2 phosphate + 3 H(+) [RHEA:23704]
  Cofactors: Zn(2+)
  Evidence for the pathway: by sequence model

Sub-pathway: riboflavin from 2-hydroxy-3-oxobutyl phosphate and 5-amino-6-(D-ribitylamino)uracil
Step 1 of 2: 6,7-dimethyl-8-ribityllumazine synthase, gene ribH (YPO3182), UniProt Q8ZC41, EC 2.5.1.78
  (2S)-2-hydroxy-3-oxobutyl phosphate + 5-amino-6-(D-ribitylamino)uracil = 6,7-dimethyl-8-(1-D-ribityl)lumazine + phosphate + 2 H2O + H(+) [RHEA:26152]
  Evidence for the pathway: by sequence model
